SLC16A6: innate immunity interactions
Curated in InnateDB. Organism: Homo sapiens.

SLC16A6 interacts with ELAVL1 (physical association; SLC16A6 rna). anti bait coimmunoprecipitation, epithelial cell, cervical cancer cell line, PMID 19322201